# TFS1, Tfs1p (Saccharomyces cerevisiae S288c)

Lipid-related gene in the LIPID MAPS Proteome Database (LMP007431). Gene ID 850875. UniProt P14306.

Synonyms: DKA1
Function: Specific and potent inhibitor of carboxypeptidase Y
Function: Specific and potent inhibitor of carboxypeptidase Y. {ECO:0000269 PubMed:9521655}.
Similarity: Belongs to the phosphatidylethanolamine-binding protein family
Similarity: Belongs to the phosphatidylethanolamine-binding protein family. {ECO:0000305}.
Subcellular Location: Cytoplasm.
Subunit: Monomer.
GO function: lipid binding (ISS); peptidase inhibitor activity (IDA); phospholipid binding (IDA); serine-type endopeptidase inhibitor activity (IEA)
GO process: regulation of proteolysis (IDA); regulation of Ras protein signal transduction (IMP)
GO component: cytoplasm (IDA); fungal-type vacuole lumen (IDA); fungal-type vacuole membrane (IDA)
Domains: Phosphatidylethanolamine-binding protein PEBP; Phosphatidylethanolamine-binding, conserved site